RNA5-8SP6 (Homo sapiens): relations recorded in Comparative Toxicogenomics Database

RNA5-8SP6 is affected by N-Nitrosopyrrolidine [PMID 32234424].